Metabolic reprogramming by mutp53
Mutant p53 Gain-of-Function: Role in Cancer Development, Progression, and Therapeutic Approaches. Eduardo Alvarado-Ortiz, et al. Front Cell Dev Biol. 2020;8:607670. PMC7905058, F4

Metabolic reprogramming by mutp53. Mutp53 GOF activities are involved in different critical points of tumor metabolism. Mutp53 favors glucose uptake and hence the Warburg effect through membrane translocation of the glucose transporter, GLUT1, via the RhoA/ROCK1/2 axis. Moreover, mutp53 can induce the Warburg effect by directly inhibiting AMP-activated protein kinase (AMPK), a major cellular energy sensor and a master regulator of metabolic homeostasis. AMPK downregulates fatty acid synthesis by inhibiting transcription factor sterol regulatory element-binding protein 1 (SREBP1). Mutp53 increases the activity of SREBP1, a master regulator of fatty acids and cholesterol biosynthesis, and thus, the mevalonate (MVA) pathway.
